Pathway figure: Simplified depiction of tryptophan breakdown in the kynurenine pathway
Paper: The common inflammatory etiology of depression and cognitive impairment: a therapeutic target. David J Allison, et al. J Neuroinflammation. 2014;11:151. PMC4156619, F1
Automatic matches of the figure's words to Homo sapiens gene names (unchecked): IDO1, TYRP1, TDO2, TSTD1

Caption: Simplified depiction of tryptophan breakdown in the kynurenine pathway. Tryptophan (TRP) that is not transported across the blood brain barrier (BBB) for the synthesis of serotonin (5-HT) is degraded into kynurenine (KYN) by the enzymes indoleamine 2,3-dioxygenase (IDO) and tryptophan 2,3-dioxygenase (TDO). After this point, KYN is further degraded along one of two distinct branches; either the kynurenine-nicotinamide adenine dinucleotide (KYN-NAD) branch, or the kyneine-kynurenic acid (KYN-KYNA) branch. Within the KYN-NAD branch, KYN is acted on by the enzyme kynurenine 3-monooxygenase (KMO) whereby it is converted to 3-hydroxykynurenine (3-HK) and later quinolinic acid (QUIN) via a spontaneous reaction (and ultimately NAD+). Within the KYN-KYNA branch, KYN is acted on by the enzyme kynurenine aminotransferase (KAT) whereby it is converted to kynurenic acid (KYNA).
